Organism: Homo sapiens

Complexes listed under this subunit:
[this subunit] x22 [PDB; PDB:8h1p, PDB:8rj3, PDB:8tkq, PDB:5xrz, PDB:1kn0, PDB:5jrb, PDB:8ril, PDB:5xs0]

Subunit: RAD52